Car12: innate immunity interactions
Curated in InnateDB. Organism: Mus musculus.

Egr2 interacts with Car12 (physical association; Car12 dna). chromatin immunoprecipitation assay, CD4-positive helper T cell, lymphoid tissue, PMID 23548837
Stat4 interacts with Car12 (transcriptional regulation; Car12 dna). chromatin immunoprecipitation array, CD4-positive helper T cell, PMID 19710469